# TSEN54
Organism: Homo sapiens
Identifier: Q7Z6J9
Protein name: tRNA-splicing endonuclease subunit Sen54

Regulation collected from pathway and interaction resources:
1. ATM (Serine-protein kinase ATM) acts on TSEN54 [SPIKE; PMID 17525332]
2. Binding partners, no direction known: CLP1 [HINT, HuRI, IntAct; PMID 33961781, 37028420, 32296183]; TSEN2 [HINT, HuRI, IntAct; PMID 33961781, 37028420, 37231152, 37231153, 37770519, 25416956, 32296183]

Intercellular roles and location: intracellular